Organism: Clostridium phytofermentans ISDg
Source: RegPrecise 3
Regulator type: RNA regulatory element
Size: 1 genes in 1 operons
Method: comparative genomics reconstruction; positions are relative to the first gene's start codon

Regulated operons:
Operon queT
  Element: TTAAACCGTGTGTTC... at -55 (score 19.3)
  queT: Substrate-specific component QueT (COG4708) of predicted queuosine-regulated ECF transporter

Regulon: PreQ1 regulon
Biological process: Queuosine biosynthesis
Effector: Pre-queuosine1
Regulator family: RF00522
Regulog: PreQ1 - Clostridiaceae
